Reaction: pregnenolone,NADPH-hemoprotein reductase:oxygen oxidoreductase (21-hydroxylating)
KEGG reaction R03784

[Equation]
Pregnenolone + [Reduced NADPH---hemoprotein reductase] + Oxygen <=> 21-Hydroxypregnenolone + [Oxidized NADPH---hemoprotein reductase] + H2O

[Compounds]
H2O (C00001, H2O)
Oxygen (C00007, O2)
Pregnenolone (C01953, C21H32O2)
[Reduced NADPH---hemoprotein reductase] (C03024)
[Oxidized NADPH---hemoprotein reductase] (C03161)
21-Hydroxypregnenolone (C05485, C21H32O3)

[Substrate-product pairs]
Pregnenolone / 21-Hydroxypregnenolone (RC00157)

[Pathways]
Steroid hormone biosynthesis (map00140)

[Enzymes]
1.14.99.11 estradiol 6beta-monooxygenase (EC 1.14.14.16)

[Orthologs]
steroid 21-monooxygenase (CYP21A, K00513): human CYP21A2
